A compound

## Properties
  Formula: C29H44O10
  Exact mass: 552.2934
  Mol weight: 552.65

## Classification
  Lipids > ST  Sterol lipids > ST01 Sterols > ST0112 Cardanolides and derivatives
  Phytochemical compounds > Terpenoids > Steroids > Cardanolide
  Glycosides > O-glycosides > Cardiac glycosides

The compound described above: Lokundjoside
KEGG compound C08874
Also called: Cuspidoside; Bipindogenin 3-O-alpha-L-rhamnoside

## Cross-references
  CAS: 6869-51-8
  PubChem: 11067
  LIPIDMAPS: LMST01120014
  KNApSAcK: C00003630
  NIKKAJI: J55.458H
